plod3 (ZFIN:ZDB-GENE-021031-4)
GO-CAM causal activity model. Organism: Danio rerio.

Annotated activities:
- plod3 acts causally upstream of or within neural crest cell migration [mutant phenotype: PMID 23349938]
- plod3 acts causally upstream of or within motor neuron axon guidance [mutant phenotype: PMID 10393124]